Pathway figure: Mechanistic illustrations
Paper: Autophagy Induced by ROS Aggravates Testis Oxidative Damage in Diabetes via Breaking the Feedforward Loop Linking p62 and Nrf2. Yuanyuan Tian, et al. Oxid Med Cell Longev. 2020;2020:7156579. PMC7254092, Figure 1

Caption: Mechanistic illustrations. The increasing formation of ROS in DM can directly cause damage to spermatogenesis via attacking the fluidity of the plasma membrane lipids, protein modifications, and integrity of DNA. And ROS also can induce autophagy by inhibiting mTOR through the PI3K/Akt signaling pathway. Autophagy accelerates the degradation of p62, and then, the Nrf2 activation is suppressed and the oxidative damage is aggravated. Autophagy also directly causes damage to spermatogenesis via reducing serum testosterone levels, suppressing SC proliferation, and damaging BTB. Moreover, mTOR has distinct effects on spermatogenesis via promoting spermatogonia proliferation, maintaining somatic cell function, and restructuring BTB. As a result, the oxidative damage in diabetic testes is further enhanced, thereby promoting the occurrence of infertility.
